Pathway: adenosylcobalamin biosynthesis
Organism: Pseudomonas syringae pv. syringae (strain B728a)

Class: Cofactor biosynthesis

Member: Cobyric acid synthase, gene cobQ (Psyr_3676), UniProt Q4ZQ64
  Function: Catalyzes amidations at positions B, D, E, and G on adenosylcobyrinic A,C-diamide. NH(2) groups are provided by glutamine, and one molecule of ATP is hydrogenolyzed for each amidation.
  Evidence for the pathway: by sequence model

Sub-pathway: precorrin-2 from uroporphyrinogen III
Step 1 of 1: Siroheme synthase, gene cysG (Psyr_3174), UniProt Q4ZRL6, EC 2.1.1.107, 1.3.1.76, 4.99.1.4
  uroporphyrinogen III + 2 S-adenosyl-L-methionine = precorrin-2 + 2 S-adenosyl-L-homocysteine + H(+) [RHEA:32459]
  precorrin-2 + NAD(+) = sirohydrochlorin + NADH + 2 H(+) [RHEA:15613]
  siroheme + 2 H(+) = sirohydrochlorin + Fe(2+) [RHEA:24360]
  Function: Multifunctional enzyme that catalyzes the SAM-dependent methylations of uroporphyrinogen III at position C-2 and C-7 to form precorrin-2 via precorrin-1. Then it catalyzes the NAD-dependent ring dehydrogenation of precorrin-2 to yield sirohydrochlorin. Finally, it catalyzes the ferrochelation of sirohydrochlorin to yield siroheme.
  Evidence for the pathway: by sequence model

Sub-pathway: sirohydrochlorin from precorrin-2
Step 1 of 1: Siroheme synthase, gene cysG (Psyr_3174), UniProt Q4ZRL6, EC 2.1.1.107, 1.3.1.76, 4.99.1.4
  uroporphyrinogen III + 2 S-adenosyl-L-methionine = precorrin-2 + 2 S-adenosyl-L-homocysteine + H(+) [RHEA:32459]
  precorrin-2 + NAD(+) = sirohydrochlorin + NADH + 2 H(+) [RHEA:15613]
  siroheme + 2 H(+) = sirohydrochlorin + Fe(2+) [RHEA:24360]
  Function: Multifunctional enzyme that catalyzes the SAM-dependent methylations of uroporphyrinogen III at position C-2 and C-7 to form precorrin-2 via precorrin-1. Then it catalyzes the NAD-dependent ring dehydrogenation of precorrin-2 to yield sirohydrochlorin. Finally, it catalyzes the ferrochelation of sirohydrochlorin to yield siroheme.
  Evidence for the pathway: by sequence model

Sub-pathway: cob(II)yrinate a,c-diamide from sirohydrochlorin (anaerobic route)
Step 6 of 10: Cobalt-precorrin-5B C(1)-methyltransferase, gene cbiD (Psyr_4419), UniProt Q4ZN23, EC 2.1.1.195
  Co-precorrin-5B + S-adenosyl-L-methionine = Co-precorrin-6A + S-adenosyl-L-homocysteine [RHEA:26285]
  Function: Catalyzes the methylation of C-1 in cobalt-precorrin-5B to form cobalt-precorrin-6A.
  Evidence for the pathway: by sequence model

Sub-pathway: adenosylcobalamin from cob(II)yrinate a,c-diamide
Step 7 of 7: Adenosylcobinamide-GDP ribazoletransferase, gene cobS (Psyr_3672), UniProt Q4ZQ68, EC 2.7.8.26
  alpha-ribazole + adenosylcob(III)inamide-GDP = adenosylcob(III)alamin + GMP + H(+) [RHEA:16049]
  alpha-ribazole 5'-phosphate + adenosylcob(III)inamide-GDP = adenosylcob(III)alamin 5'-phosphate + GMP + H(+) [RHEA:23560]
  Cofactors: Mg(2+)
  Location: Cell inner membrane; Multi-pass membrane protein
  Function: Joins adenosylcobinamide-GDP and alpha-ribazole to generate adenosylcobalamin (Ado-cobalamin). Also synthesizes adenosylcobalamin 5'-phosphate from adenosylcobinamide-GDP and alpha-ribazole 5'-phosphate.
  Evidence for the pathway: by sequence model
